Organism: Homo sapiens
Source: CollecTRI2
Regulator class: candidate transcription cofactor
Content: signed links from curated resources and from text mining of abstracts (ExTRI2); counts in brackets are statements of an increase or a decrease

Activated targets (1):
- JUN (Jun proto-oncogene, AP-1 transcription factor subunit): ExTRI2, TRRUST (2 up, 0 down); PMID 22291976

Repressed targets (1):
- UCHL5 (ubiquitin C-terminal hydrolase L5): ExTRI2 (0 up, 2 down); PMID 25702870, 25702872

Regulator: NFRKB (nuclear factor related to kappaB binding protein)
